Organism: Homo sapiens
Category: Metabolic

## Proteins
Methyltransferase

## Genes in the diagram
METTL9

## Compounds and other labels in the diagram
1-Methylhistidine; Amino acid; L-Histidine; S-Adenosylhomocysteine; S-Adenosylmethionine

## References
PMID 33563959

Pathway: 1-Methylhistidine synthesis via METTL9-catalyzed methylation (PW126354)